Automatic matches of the figure's words to Homo sapiens gene names (unchecked): GRB2, BRAF, MITF

Caption: Change in RAF isoform usage in response to a RAS mutation. In melanocytes, activation of cAMP not only stimulates melanogenesis but also inhibits the kinase CRAF. Therefore, BRAF activates the MAPK pathway downstream of RTKs in these cells. In melanomas containing a mutation of RAS, BRAF kinase is phosphorylated by ERK inhibiting its interaction with RAS. Hence, it is CRAF that activates the MAPK pathway downstream of RAS. Overexpression of PDE4 degrades cAMP preventing inhibition of CRAF by PKA. α-MSH: melanocyte stimulating hormone; MC1R: melanocortin-1 receptor, AC: adenylyl cyclase, PDE: phosphodiesterase, PKA: protein kinase A, CREB: cAMP responsive element binding protein, MITF: microphtalmia associated transcription factor; GF: growth factor; RTK: receptor tyrosine kinase.
Paper: Mechanism of RAF isoform switching induced by oncogenic RAS in melanoma. Nicolas Dumaz. Small GTPases. 2011 Sep-Oct;2(5):289-292. PMC3265821, F1
Pathway figure: Change in RAF isoform usage in response to a RAS mutation
